Butanoate metabolism in Clostridium perfringens (strain ATCC 13124 / DSM 756 / JCM 1290 / NCIMB 6125 / NCTC 8237 / Type A)

Class: Lipid metabolism

Member: Butyrate kinase, gene buk (CPF_2656), UniProt Q0TMV4, EC 2.7.2.7
  butanoate + ATP = butanoyl phosphate + ADP [RHEA:13585]
  Location: Cytoplasm
